TSC2 (tuberous sclerosis 2)
Signalling relations curated in SPIKE. Organism: Homo sapiens.

- Member of: TSC1-TSC2 (complex)
- Upstream: ERK inhibits (-) TSC2 by phosphorylation [Tee 2003, PMID 12867426] [Ma 2005, PMID 15851026] [Kwiatkowski 2005, PMID 16244323]
- Upstream: TSC1 activates (+) TSC2 by physical interaction [van Slegtenhorst 1998, PMID 9580671]
- Upstream: AMPK activates (+) TSC2 by phosphorylation [Corradetti 2004, PMID 15231735]
- Upstream: AKT1 inhibits (-) TSC2 by phosphorylation [Altomare 2005, PMID 16288292] [Findlay 2005, PMID 15661536]
- Upstream: DAPK1 inhibits (-) TSC2 by phosphorylation [Stevens 2009, PMID 18974095]
- Upstream: RSK1/2 inhibits (-) TSC2 by phosphorylation [Roux 2004, PMID 15342917]
- Upstream: MAPKAPK2 inhibits (-) TSC2 by phosphorylation [Wu 2007, PMID 18075516]
- Upstream: TP53 activates (+) TSC2 by transcription regulation [Riley 2008, PMID 18431400]
- Upstream: RPS6KA3 inhibits (-) TSC2 by phosphorylation [Kwiatkowski 2005, PMID 16244323]
- Upstream: RPS6KA1 inhibits (-) TSC2 by phosphorylation [Kwiatkowski 2005, PMID 16244323]
- Upstream: MAPK3 inhibits (-) TSC2 by phosphorylation [Kwiatkowski 2005, PMID 16244323]
- Upstream: AKT1 inhibits (-) the regulation of TSC2 by TSC1 by phosphorylation, acting on TSC2 [Inoki 2002, PMID 12172553]
- Downstream: TSC2 inhibits (-) RHEB by physical interaction [Inoki 2003, PMID 12869586] [Zhang 2003, PMID 12771962]
- Interacts with: DVL1 [PMID 15972957]; YWHAH [PMID 12438239]; YWHAZ [PMID 12438239]; YWHAB (Y2H) [PMID 12438239, 17145710]; YWHAE [PMID 12438239]; YWHAG [PMID 12438239]; YWHAQ (IP) [PMID 12438239, 16713569, 17353931]; PPP2CA [PMID 17163575]; TSC1 (IP) [PMID 9580671]; GRB2 (Y2H) [PMID 18624398]; SFN [PMID 12438239]; FOXO1 [PMID 17077083]; NEK1 (Y2H) [PMID 14690447, 17145710]